Organism: Homo sapiens

Complexes listed under this subunit:
1. [this subunit] x2 [PDB; PDB:4b8z, PDB:4bkp, PDB:4b8w, PDB:4bl5, PDB:4e5y]

Subunit: GFUS